Caption: Illustration of the principle for defining an accessory pathway potential (Ap). Note that when atrial pacing at a cycle length of 420 ms occurs, there is loss of preexcitation, although the atrial and ventricular electrograms are retained. Yet, the "candidate" potential is not seen, effectively dissociating this potential from the atrium as well as the ventricle (see text for details).
Paper: Difficulties with Ablation for Arrhythmias in Children. Samuel J Asirvatham. Indian Pacing Electrophysiol J. 2008 Apr-Jun;8(Suppl 1):S55-S74. PMC2363723, F9
Pathway figure: Illustration of the principle for defining an accessory pathway potential (Ap)
